Organism: Homo sapiens
Location: Cell membrane; Multi-pass membrane protein
General function: Involved in G-protein coupled receptor protein signaling pathway
Specific function: Receptor for eicosanoids and polyunsaturated fatty acids such as 5-oxo-6E,8Z,11Z,14Z-eicosatetraenoic acid (5-OXO-ETE), 5(S)-hydroperoxy-6E,8Z,11Z,14Z-eicosatetraenoic acid (5(S)-HPETE) and arachidonic acid. Seems to be coupled to the G(i)/G(o), families of heteromeric G proteins
Domains: 7tm_1 (PF00001)

Associated metabolites
Arachidonic acid

Gene Ontology
Component: integral to membrane; intrinsic to membrane; membrane part; cell part
Process: signaling; signaling pathway; cell surface receptor linked signaling pathway; g-protein coupled receptor protein signaling pathway

References
PMID 15815621, PMID 15489334, PMID 12044878, PMID 12065583, PMID 12606753

Protein: Oxoeicosanoid receptor 1 (gene OXER1, UniProt Q8TDS5, HMDBP10777, locus 2p21); also called 5-oxo-ETE G-protein coupled receptor, G-protein coupled receptor 170, G-protein coupled receptor R527, G-protein coupled receptor TG1019